MNXR156206: CDP-ethanolamine: diacylglycerol ethanolamine phosphotransferase (22:6(4Z,7Z,10Z,13Z,16Z,19Z)/16:0)

Reaction: 1,2-Diacyl-sn-glycerol(22:6(4Z,7Z,10Z,13Z,16Z,19Z)/16:0) + CDP-ethanolamine = Phosphatidylethanolamine(22:6(4Z,7Z,10Z,13Z,16Z,19Z)/16:0) + CMP
Not balanced or not checked.

The same reaction in each source database:
- BiGG ETHAPT_DHA_PALM_c (CDP-ethanolamine: diacylglycerol ethanolamine phosphotransferase (22:6(4Z,7Z,10Z,13Z,16Z,19Z)/16:0)): CMP C9H12N3O8P + H+ + Phosphatidylethanolamine(22:6(4Z,7Z,10Z,13Z,16Z,19Z)/16:0) = CDPethanolamine C11H19N4O11P2 + 1,2-Diacyl-sn-glycerol(22:6(4Z,7Z,10Z,13Z,16Z,19Z)/16:0)
